# AT3G02630, acyl-[acyl-carrier-protein] desaturase (Arabidopsis thaliana)

Lipid-related gene in the LIPID MAPS Proteome Database (LMP009771). Gene ID 820773. UniProt Q9M879.

Synonyms: F16B3.26; F16B3_26
Alternate names: acyl-[acyl-carrier-protein] desaturase
EC Number: 1.14.19.2
Catalytic Activity: Stearoyl-[acyl-carrier-protein] + reduced acceptor + O(2) = oleoyl-[acyl-carrier-protein] + acceptor + 2 H(2)O. {ECO:0000269 PubMed:17072561}.
Cofactor: Name=Fe cation; Xref=ChEBI:CHEBI:24875; Evidence={ECO:0000250}; Note=Binds 2 iron ions per subunit. {ECO:0000250};
Function: Converts stearoyl-ACP to oleoyl-ACP by introduction of a cis double bond between carbons Delta(9) and Delta(10) of the acyl chain. {ECO:0000269 PubMed:17072561}.
Induction: Positively regulated by LEC1. {ECO:0000269 PubMed:18689444}.
Pathway: Lipid metabolism; fatty acid metabolism.
Similarity: Belongs to the fatty acid desaturase family. {ECO:0000305}.
Subcellular Location: Plastid, chloroplast stroma {ECO:0000269 PubMed:16207701, ECO:0000269 PubMed:18431481}.
Subunit: Homodimer. {ECO:0000250}.
Tissue Specificity: Ubiquitously expressed with a preference in leaves, flowers and stems. {ECO:0000269 PubMed:17072561}.
KEGG pathways: Biosynthesis of unsaturated fatty acids; Fatty acid biosynthesis; Fatty acid metabolism
BioCyc pathways: oleate biosynthesis I (plants)
GO function: acyl-[acyl-carrier-protein] desaturase activity (IEA); metal ion binding (IEA)
GO process: fatty acid biosynthetic process (IEA)
GO component: chloroplast (IDA); chloroplast stroma (IDA)
Domains: Fatty acid desaturase, type 2; Ferritin-like superfamily; Ribonucleotide reductase-related